# TOB1
Organism: Homo sapiens
Identifier: P50616
Protein name: Protein Tob1

Regulation collected from pathway and interaction resources:
- MAPK1 (Mitogen-activated protein kinase 1) inhibits TOB1 [HINT, HPRD, HPRD-phos, Lit-BM-17, PhosphoPoint, PhosphoSite, REACH, SIGNOR, Sparser, iPTMnet; PMID 12050114, 12151396, 20068231, 19270514]
- MAPK3 (Mitogen-activated protein kinase 3) inhibits TOB1 [HPRD, PhosphoSite, REACH, RLIMS-P, SIGNOR, Sparser, iPTMnet; PMID 12050114, 12151396, 22252318, 19270514]
- MAPK9 (Mitogen-activated protein kinase 9) inhibits TOB1 [HPRD, PhosphoSite, REACH, SIGNOR, Sparser, iPTMnet; PMID 26165839, 12050114, 12151396, 19270514]
- SMAD4 (SMAD family member 4) activates TOB1 [Cui2007, HPRD, SPIKE, Wang; PMID 11163184, 16189514]
- ERBB2 (Receptor tyrosine-protein kinase erbB-2) acts on TOB1 [HPRD, PhosphoPoint; PMID 8632892]
- FOXP3 (Forkhead box protein P3) regulates transcription of TOB1 [HTRIdb; PMID 20554955]
- NANOG (Homeobox protein NANOG) represses transcription of TOB1 [ExTRI, NTNU.Curated; PMID 22378194]
- RORC (Nuclear receptor ROR-gamma) induces transcription of TOB1 [ExTRI, NTNU.Curated; PMID 24307243]
- STAT6 (Signal transducer and activator of transcription 6) regulates transcription of TOB1 [PAZAR; PMID 21828071]
- hsa-miR-218 targets the mRNA of TOB1 [miRTarBase; PMID 23060446, 26540468]
- hsa-miR-486 targets the mRNA of TOB1 [miRTarBase; PMID 32406432]
- Phosphorylation at Ser152 by MAPK3 [HPRD, PhosphoSite, REACH, SIGNOR, Sparser; PMID 12050114, 19270514]; MAPK1 [HPRD, KEA, PhosphoSite, REACH, SIGNOR, Sparser; PMID 12050114, 19270514]; MAPK9 [HPRD, PhosphoSite, REACH, SIGNOR, Sparser; PMID 12151396, 19270514]
- Phosphorylation at Ser154 by MAPK3 [HPRD, PhosphoSite, REACH, SIGNOR, Sparser; PMID 12050114, 12151396, 19270514]; MAPK1 [HPRD, KEA, PhosphoSite, REACH, SIGNOR, Sparser; PMID 12050114, 20068231, 19270514]; MAPK9 [HPRD, PhosphoSite, REACH, SIGNOR, Sparser; PMID 12050114, 12151396, 19270514]
- Phosphorylation at Ser164 by MAPK3 [HPRD, PhosphoSite, REACH, RLIMS-P, SIGNOR, Sparser; PMID 12050114, 12151396, 19270514]; MAPK1 [HPRD, KEA, PhosphoSite, REACH, SIGNOR, Sparser; PMID 12050114, 20068231, 19270514]; MAPK9 [HPRD, PhosphoSite, REACH, SIGNOR, Sparser; PMID 12050114, 12151396, 19270514]
- Binding partners, no direction known: CNOT1 [HINT, IntAct, SPIKE; PMID 18377426, 26496610, 33961781]; CNOT3 [HINT, IntAct, SPIKE; PMID 18377426, 33961781]; CNOT6L [HINT, IntAct; PMID 18377426, 33961781]; CNOT7 [HINT, HPRD, IntAct, Lit-BM-17, SPIKE; PMID 10602502, 19276069, 20595394, 21336257, 33961781, 11429045, 18056425, 18377426, 31515488, 26186194]; CNOT9 [IntAct, SPIKE; PMID 18377426]; PABPC1 [ELM, HINT, LMPID, Lit-BM-17; PMID 17785442, 18056425, 20595394]; SCMH1 [HPRD, SPIKE; PMID 16169070, 16713569]; SETDB1 [HPRD, SPIKE; PMID 16169070]; SMAD1 [HPRD, SPIKE; PMID 11163184, 16189514]; SMAD3 [HPRD, SPIKE; PMID 11163184, 16189514]; SMAD5 [HPRD, SPIKE; PMID 11163184, 16189514]; TNKS1BP1 [IntAct, SPIKE; PMID 18377426]

Intercellular roles and location: intracellular